5-Dehydroquinate (cpd00699) in ModelSEED biochemistry

formula C7H9O6, charge -1, mass 189.0; SMILES O=C1C[C@@](O)(C(=O)[O-])C[C@@H](O)[C@@H]1O; InChIKey WVMWZWGZRAXUBK-SYTVJDICSA-M

Synonyms: 3-Dehydroquinate; 3-Dehydroquinic acid; 3-dehydroquinate; 3-dehydroquinic acid; 5-Dehydroquinic acid; 5-de-H-quinate; 5-dehydroquinic acid; rel-(1R,3R,4S)-1,3,4-trihydroxy-5-oxocyclohexanecarboxylate

KEGG C00944; MetaCyc DEHYDROQUINATE; ChEBI 32364; BiGG 3dhq

Formed in:
- NAD + Quinate <=> NADH + H+ + 5-Dehydroquinate (rxn01363, EC 1.1.1.24, 1.1.1.282)
- Pyrroloquinoline-quinone + Quinate => 5-Dehydroquinate + PQQH2 (rxn01364, EC 1.1.5.8, 1.1.99.25)
- DAHP => Phosphate + 5-Dehydroquinate (rxn02212, EC 4.2.3.4)
- NADP + Quinate <=> NADPH + H+ + 5-Dehydroquinate (rxn04661, EC 1.1.1.282)
- 3,7-dideoxy-D-threo-hepto-2,6-diulosonate <=> 5-Dehydroquinate (rxn10492)
- H2O + NAD + 2-Amino-3,7-dideoxy-D-threo-hept-6-ulosonic acid => NADH + NH3 + H+ + 5-Dehydroquinate (rxn15749, EC 1.4.1.-, 1.4.1.24)
- Quinate + C15602 <=> 5-Dehydroquinate + p-Hydroquinone (rxn16165, EC 1.1.5.8)
- Quinate + Quinones <=> 5-Dehydroquinate + Reduced-Quinones (rxn16901, EC 1.1.5.8)
- Quinate + NAD-P-OR-NOP <=> H+ + 5-Dehydroquinate + NADH-P-OR-NOP (rxn24537, EC 1.1.1.282)
- 2-Dehydro-2-deoxyphosphoheptanoate <=> 5-Dehydroquinate (rxn33961, EC 4.6.1.3)
- Quinate + Vitamin K1 <=> 5-Dehydroquinate + Phytonadiol (rxn35592, EC 1.1.5.8)
- Quinate + p-Benzosemiquinone <=> H+ + Quinol + 5-Dehydroquinate (rxn35593, EC 1.1.5.8)
- Quinate + 2-Demethylmenaquinone 8 <=> 5-Dehydroquinate + 2-Demethylmenaquinol 8 (rxn35594, EC 1.1.5.8)
- Quinate + Demethylphylloquinone <=> 5-Dehydroquinate + 3-phytyl-1,4-naphtoquinol (rxn35595, EC 1.1.5.8)
- Quinate + Ubiquinone-8 => 5-Dehydroquinate + Ubiquinol-8 (rxn35596, EC 1.1.5.8)
- Quinate + Ubiquinone-9 => 5-Dehydroquinate + ubiquinol(9) (rxn35597, EC 1.1.5.8)
- Quinate + Ubidecarenone => 5-Dehydroquinate + ubiquinol(10) (rxn35598, EC 1.1.5.8)
- Quinate + a_quinone <=> 5-Dehydroquinate + a quinol (rxn49563)
- 3,7-dideoxy-D-threo-hepto-2,6-diuolosonate => 5-Dehydroquinate (rxn49733)
- 3-deoxy-D-arabino-heptulopyranuronate 7-phosphate => Phosphate + 5-Dehydroquinate (rxn58690)
Consumed in:
- 5-Dehydroquinate <=> H2O + 3-Dehydroshikimate (rxn02213, EC 4.2.1.10)
- 5-Dehydroquinate => H2O + 5-Dehydroshikimate (rxn11213)
- NH3 + H+ + 5-Dehydroquinate => 4 H2O + ABEE (rxn20819)